Organism: Homo sapiens
Source: UniProt family, family

Members (2):
- EHHADH, HADHA

Category: Enoyl-CoA hydratase/isomerase family; 3-hydroxyacyl-CoA dehydrogenase